Pathway figure: Cytokine storm induced by SARS-CoV-2 proteins (ORF7a, ORF3A, M, and N proteins) mediated by the activation of NF-kB
Paper: The Role of the Nuclear Factor-Kappa B (NF-κB) Pathway in SARS-CoV-2 Infection. Periyanaina Kesika, et al. Pathogens. 2024 Feb;13(2). PMC10892479, F4
Candidate Homo sapiens genes, from OCR of the figure and alias matching: CCL11, CCL19, CCL17, CCL25, CCL20, CCL21, CCL27, CCL26, TNF

Caption: Cytokine storm induced by SARS-CoV-2 proteins (ORF7a, ORF3A, M, and N proteins) mediated by the activation of NF-kB. The structural viral proteins (M and N proteins) and predicted accessory viral proteins (ORF3a and ORF7a proteins) activate the NFκB signaling pathway. Among the 4 viral proteins, ORF7a is the most potent activator of proinflammatory cytokines, whose expression is mediated by NFκB activation. Cytokines such as IL-3, IL-4, and IL-7 were also upregulated by ORF7a. In addition, ORF7a promotes the expression of chemokines. The over-expression of cytokines further activates the NFκB pathway, resulting in the SARS-CoV-induced cytokine storm. * Significantly elevated in COVID-19 patients. ** Overexpression of cytokines further enhances NFκB activation. NFκB: Nuclear factor kappa B; ORF7a: Open-reading frame 7a; ORF3a: Open-reading frame 3a; M: Membrane protein; N: Nucleocapsid protein; IL: Interleukin; TNFα: Tumor necrosis factor-α; IFNβ: Interferon-β; CCL11, 17, 19, 20, 21, 25, 26, 27: Eosinophil chemotactic factors; CXCL9: Chemokine; ↑: Increased or upregulated
